RHOA: pathway-derived functional interactions
Reactome functional interaction network. Organism: Homo sapiens.

- RHOA acts on [activation, same complex, same reaction, shared input] DIAPH1, PKN1.
- RHOA acts on [activation, same complex, shared input] PKN2, PLD1.
- RHOA acts on [activation, same reaction, shared input] PLD2.
- RHOA acts on [activation, same reaction] MAPK1, MAPK3.
- RHOA acts on [activation] AKT1, CDH5, EZR, GAB2, GRB2, ITGA4, ITGB7, MADCAM1, MYH2, PIK3CB, PTPN1, PTPN11, SDC2, SHC1.
- RHOA acts on [catalysis] LIMK1, MYH10, MYH11, MYH14, MYH9, MYL12B, MYL6, MYL9.
- RHOA acts on and is acted on by [activation, catalysis, same complex, shared input] HSP90AA1, KDR, VEGFA.
- RHOA acts on and is acted on by [activation, catalysis] FYN, PTK2, SHB, SOS1, SRC.
- RHOA acts on and is acted on by [activation] IL2, IL2RA, IL2RB, IL2RG, JAK1, JAK3, LCK.
- RHOA acts on and is inhibited (-) by [activation, inhibition, same complex, same reaction, shared input] ROCK1, ROCK2.
- RHOA acts on and is inhibited (-) by [activation, inhibition, same complex, shared input] CIT.
- RHOA acts on and is inhibited (-) by [activation, inhibition] CDKN1B.
- RHOA acts on and is inhibited (-) by [catalysis, inhibition] PPP1CB, PPP1R12A, PPP1R12B.
- RHOA inhibits (-) [activation, inhibition] RAC1.
- RHOA is acted on by [activation, catalysis, same complex, shared input] ARHGAP35.
- RHOA is acted on by [activation, catalysis, same complex] ARHGEF18.
- RHOA is acted on by [activation, catalysis] ABR, AKAP13, ARHGAP26, ARHGAP5, ARHGAP6, ARHGAP8, ARHGEF1, ARHGEF10, ARHGEF11, ARHGEF12, ARHGEF15, ARHGEF17, ARHGEF2, ARHGEF25, ARHGEF28, ARHGEF3, ARHGEF5, DLC1, ECT2, GNA13, MCF2, MCF2L, NET1, NGEF, OBSCN, PLEKHG6, TRIO, VAV1, VAV2, VAV3, YES1.
- RHOA is acted on by [activation, inhibition] PIK3CA, PIK3R1.
- RHOA is acted on by [activation, same complex, shared input] DAAM1, DVL2, EGF, IQGAP1, ITGAV, ITGB3.
- RHOA is acted on by [activation, same complex] CTNND1.
- RHOA is acted on by [activation, same reaction] ACTN1, ACTN3, CDK4, GNAI1, GNAI2, GNAI3, GNAO1, GNAZ, ITGB1, S1PR2.
- RHOA is acted on by [activation, shared input] CDH1, CTNNA1, CTNNB1.
- RHOA is acted on by [activation] ARAP1, ARAP2, ARAP3, ARF6, ARFGAP1, ARFGAP3, ARHGAP4, ARHGAP9, ARHGEF10L, ASAP1, BCAR1, BCR, CACNA1A, CAPN1, CASP1, CASP3, CDH2, CHN1, CRK, CSK, CYTH2, DCC, DEF6, DKFZP666O0110, DKFZP686N1969, DVL1, DVL3, EFNA1, EFNA2, EFNA5, EPHA1, EPHA2, EPHA3, EPHA4, EPHA5, EPHA6, EPHA7, FARP1, FLJ00017, GBF1, GNA12, HMGB1, HRAS, ITGAM, ITGB2, JAK2, JUP, KIF23, KRAS, LPAR2, LY96, NRAS, NTN1, OPHN1, PAFAH1B1, PRKAG1, PRKAR2A, PRKAR2B, PRKCA, PSCD3, PTP4A1, PTP4A3, RACGAP1, RAP1A, RASA1, S1PR1, S1PR3, S1PR4, S1PR5, SRGAP1, TLR4, UNC5A, VCL, VTN.
- RHOA is acted on by [catalysis, same complex, shared input] ERBB2.
- RHOA is acted on by [catalysis] ARHGAP10, ARHGAP11A, ARHGAP11B, ARHGAP19, ARHGAP20, ARHGAP21, ARHGAP23, ARHGAP28, ARHGAP29, ARHGAP30, ARHGAP40, ARHGAP45, ARHGEF16, ARHGEF19, ARHGEF26, ARHGEF4, ARHGEF6, ARHGEF7, ARHGEF9, FGD1, FGD2, FGD3, FGD4, GMIP, ITSN1, KALRN, LYN, MET, MYO9A, PLEKHG2, PLEKHG5, PLXNB1, PREX1, RASGRF2, RND1, SEMA4D, SOS2, TAGAP, TIAM2.
- RHOA is acted on by [expression control] NRF1.
- RHOA is functionally linked, without direction, to [activation, catalysis, inhibition] MYO9B.
- RHOA is functionally linked, without direction, to [catalysis, inhibition] TIAM1.
- RHOA is functionally linked, without direction, to [same complex, same reaction] PRKCZ.
- RHOA is functionally linked, without direction, to [same complex, shared input] ACTB, ACTG1, ANLN, ARHGDIA, ARHGDIB, ARHGDIG, BTC, DIAPH3, DLG4, EGFR, ERBB3, ERBB4, EREG, EVL, FKBP1A, HBEGF, KIF14, KIF5A, KLC1, KLC2, KTN1, LIN7B, LINGO1, MAG, MEMO1, NGF, NGFR, NRG1, NRG2, NRG4, OMG, OTUB1, PDPK1, PKN3, PRC1, RHPN1, RHPN2, ROPN1, RPS27A, RTKN, RTN4, SLK, SMURF1, STK10, TAX1BP3, TGFB1, TGFBR1, TGFBR2, UBA52, UBB, UBC.
- RHOA is functionally linked, without direction, to [same complex] CGN, F11R, PARD3, PARD6A.
- RHOA is functionally linked, without direction, to [same reaction] CCNE1, FN1, GDNF, GFRA1, HEL-S-105, NCF2, PFN1, PIP5K1A, PLK1, RET, SDC4, SPTAN1.
- RHOA is functionally linked, without direction, to [shared input] MRTFA, RTN4R.
- RHOA is inhibited by (-) [inhibition] ROBO1, SLIT2.